Pathway figure: Production of branched-chain and secondary alcohols
Paper: Metabolic Engineering of Microorganisms for the Production of Higher Alcohols. Yong Jun Choi, et al. mBio. 2014 Sep-Oct;5(5):e01524-14. PMC4173780, F2

Caption: Production of branched-chain and secondary alcohols. Higher alcohols are shown in the red boxes, and the 2-ketoacid precursors are indicated in red text. The reactions in the isopropanol production pathway are shown with orange arrows. As in , points to be considered are indicated in cyan and green boxes. The source of the enzyme is noted together with the enzyme except E. coli, and follows that in Fig. 1. Additional abbreviations of the species are Ll, Lactococcus lactis; Sc, Saccharomyces cerevisiae. The enzymes shown are as follows: AckA, acetate kinase A and propionate kinase II; AdhEmut, aerobically functional alcohol dehydrogenase; IlvA, threonine dehydratase; IlvC, ketol-acid reductoisomerase; IlvD, dihydroxyacid dehydratase; IlvE, branched-chain amino-acid aminotransferase; IlvIH, acetolactate synthase I; IlvBN, acetolactate synthase III complex; KivD, 2-ketoacid decarboxylase; LeuA, 2-isopropylmalate synthase; LeuB, 3-isopropylmalate dehydrogenase; LeuCD, 3-isopropylmalate isomerase complex; YqhD, NADPH-dependent aldehyde reductase; AtoB and Thl, acetyl-CoA acetyltransferase; AtoDA, acetyl-CoA:acetoacetyl-CoA synthase; CtfAB, CoA transferase; Adc, acetoacetate decarboxylase; AdhB-593, primary/secondary alcohol dehydrogenase from C. beijerinckii B-593.
